Organism: Bos taurus
Type: enzyme
General function: Involved in heme binding
Specific function: Component of a progesterone-binding protein complex. Binds progesterone. Has many reported cellular functions (heme homeostasis, interaction with CYPs).

## Associated metabolites
Iron; Progesterone; Heme

Protein: Membrane-associated progesterone receptor component 1 (gene PGRMC1, UniProt Q17QC0, BMDBP01473)